L-lactate dehydrogenase B complex
Organism: Homo sapiens
Complex Portal accession: CPX-6599
Also called: LHD-B4 complex; LHD-H complex; LHD-1 complex; H-lactate dehydrogenase complex, heart-type
Assembly: Homotetramer

Catalyzes the NAD(H)-dependent interconversion of lactate and pyruvate. Mainly expressed in cardiac muscles, erythrocytes and brain and preferentially converts lactate to pyruvate.

Gene Ontology: L-lactate dehydrogenase activity (GO:0004459); lactate metabolic process (GO:0006089); oxidoreductase complex (GO:1990204)

Components:
1. LDHB (L-lactate dehydrogenase B chain, UniProt P07195), 4 copies

Disease: Glycogen storage disease due to lactate dehydrogenase deficiency [MONDO:0016527]: an inherited metabolic disorder characterized either by defects in glycogen synthesis or defects in the breaking down of glycogen. It results either in the creation of abnormal forms of glycogen or accumulation of glycogen in the tissues.
EC: 1.1.1.27
Rhea reactions: RHEA:23444
Reactome: R-HSA-70516
PDB structures: 1t2f
Evidence: physical interaction evidence used in manual assertion (ECO:0000353); intact:EBI-24436564
References: PMID 24816116, PMID 15117937, PMID 33505966, PMID 31146503